Axitinib
Danio rerio, Comparative Toxicogenomics Database, MeSH D000077784

Effects on cell and tissue processes:
- Axitinib results in decreased angiogenesis, in Embryo, Nonmammalian, Blood Vessels (PMID 35830948)
- Axitinib results in decreased angiogenesis, in Embryo, Nonmammalian, Retina, Blood Vessels (PMID 35830948)
- Axitinib affects larval development, in Embryo, Nonmammalian (PMID 37335823)
